Curated chemical-gene interactions, Comparative Toxicogenomics Database
Organism: Oryctolagus cuniculus

The compound binds to protein:
- CYP2E1 (PMID 15815077)

Interactions in context:
- Alloxan affects the reaction [CYP2E1 protein results in decreased methylation of the compound] (PMID 17034923)
- CYP2E1 protein affects the metabolism of the compound (PMID 15815077)
- [CYP2E1 protein co-treated with POR protein] results in decreased methylation of the compound (PMID 2292581)
- CYP2E1 protein results in decreased methylation of the compound (PMID 17034923)

Compound: Dimethylnitrosamine (MeSH D004128)
